Pathway figure: Gibbs energy profile for the silylation of toluene with Et3SiCl to form 1a via the monomeric pathway (right) and for the decomposition of Et3SiCl with {(PMDETA)Na(TMP)} (R1) (left)
Paper: Deprotonative C(sp
3)/C(sp
2)–H (Multi)Silylation of (Hetero)Arenes Mediated by NaTMP. David Sánchez‐Roa, et al. Angew Chem Int Ed Engl. 2026 Apr 09;65(21). PMC13182195, F4

Caption: Gibbs energy profile for the silylation of toluene with Et3SiCl to form 1a via the monomeric pathway (right) and for the decomposition of Et3SiCl with {(PMDETA)Na(TMP)} (R1) (left). Gibbs energies are reported in kcal·mol−1 relative to R1 under experimental conditions (298.15 K, 1 atm, n‐hexane). Insets show key intermediates and transition states with selected bond lengths in Å. Hydrogen atoms are omitted for clarity where appropriate
